Category: Endomyocardial Fibrosis
Organism: Homo sapiens
Source: DisGeNet, disease

Members (6):
1. ACE2, ADRB1, AGT, COL3A1, SIRT4, TGFB1